RHEA:13773: (S)-stylopine synthase

Enzyme classification: EC 1.14.19.64, (S)-stylopine synthase
Equation: (S)-cheilanthifoline + reduced [NADPH--hemoprotein reductase] + O2 = (S)-stylopine + oxidized [NADPH--hemoprotein reductase] + 2 H2O + H(+)
Left side:
- (S)-cheilanthifoline: CHEBI:16233; formula C19H19NO4, charge 0; SMILES COc1cc2c(cc1O)[C@@H]1Cc3ccc4c(c3CN1CC2)OCO4
- reduced [NADPH--hemoprotein reductase]: GENERIC:11964; reactive part FMNH2 (CHEBI:57618)
- O2 [dioxygen]: CHEBI:15379; formula O2, charge 0; SMILES O=O
Right side:
- (S)-stylopine: CHEBI:18285; formula C19H17NO4, charge 0; SMILES c1cc2c(c3c1C[C@H]1c4cc5c(cc4CCN1C3)OCO5)OCO2
- oxidized [NADPH--hemoprotein reductase]: GENERIC:11965; reactive part FMN (CHEBI:58210)
- H(+) [hydron]: CHEBI:15378; formula H, charge 1; SMILES [H+]
- 2 x H2O [water]: CHEBI:15377; formula H2O, charge 0; SMILES O
Reaction SMILES (left to right): [H][C@@]12CC3=C(CN1CCC1=C2C=C(O)C(OC)=C1)C1=C(C=C3)OCO1.CC1=C(C)C=C2C(=C1)NC1=C(NC(=O)NC1=O)N2C[C@H](O)[C@H](O)[C@H](O)COP(=O)([O-])[O-].O=O>>[H][C@@]12CC3=C(CN1CCC1=C/C4=C(\C=C/12)OCO4)C1=C(C=C3)OCO1.CC1=C(C)C=C2C(=C1)/N=C1/C(=O)[N-]C(=O)N=C1N2C[C@H](O)[C@H](O)[C@H](O)COP(=O)([O-])[O-].[H]O[H].[H]O[H].[H+]
Status: approved, chemically balanced.
Gene Ontology function: GO:0047052 (S)-stylopine synthase activity
Cross-references: MetaCyc 1.1.3.32-RXN; KEGG R04690
Comment: Published in: "Two methylenedioxy bridge-forming cytochrome P-450 dependent enzymes are involved in (S)-stylopine biosynthesis." Bauer, W. and Zenk, M.H. J. Phytochem. 30,2953-2961 (1991).

Enzymes curated in Swiss-Prot (3 proteins, 2 organisms):
- Argemone mexicana (Mexican prickly poppy): CYP719A13, Trifunctional (S)-stylopine synthase/(S)-nandinine synthase/(S)-canadine synthase (B1NF19; experimental; PMID:21094631)
- Eschscholzia californica (California poppy): CYP719A2, (S)-stylopine synthase 1 (Q50LH3; experimental; PMID:17250743); CYP719A3, Trifunctional (S)-stylopine synthase 2/(S)-nandinine synthase/(S)-canadine synthase (Q50LH4; experimental; PMID:17250743)

Literature: PMID:21094631, PMID:17250743
